Schematic model for regulation of stem-like side population cells by glutamine
Regulation of stem-like cancer cells by glutamine through β-catenin pathway mediated by redox signaling. Jianwei Liao, et al. Mol Cancer. 2017;16:51. PMC5331650, F8

Schematic model for regulation of stem-like side population cells by glutamine. Glutamine is a precursor for glutamine synthesis and is important in maintaining redox balance. Depletion of glutamine would result in a decrease in GSH, and subsequently causes an accumulation of ROS, which in turn induces phosphorylation of β-catenin and thus inactivate this pathway, lead to loss of stemness. Targeting glutamine metabolism either by enzymatic elimination of glutamine in the tumor microenvironment using L-ASP or by inhibition of intracellular conversion of glutamine to glutamate using glutaminase (GLS) inhibitors such as BPTES and compound 968 may decrease cancer stem cells through increasing ROS and attenuation of the beta-catenin activity

Possible Homo sapiens genes, matched automatically to the figure's text: GLS, CTNNB1
